Organism: Saccharomyces cerevisiae S288C
EC: 2.7.11.1
General function: regulation of nuclear-transcribed mRNA poly(A) tail shortening
Specific function: Serine/threonine-protein kinase which is part sphingolipid-mediated signaling pathway that is required for the internalization step of endocytosis by regulating eisosome assembly and organization, and modulating the organization of the plasma membrane. Phosphorylates and activates PKC1. Activates YPK1 and YPK2, 2 components of signaling cascade required for maintenance of cell wall integrity. Required for stress-induced P-body assembly and regulates global mRNA decay at the deadenylation step.

## Pathways
Stress-activated signalling pathways: cell wall stress test 1 (PW007861)

## Gene Ontology
Function: peptidyl-serine phosphorylation; MAPK cascade involved in cell wall organization or biogenesis; protein phosphorylation; cell cortex; endocytosis; cytoplasmic mRNA processing body assembly; regulation of nuclear-transcribed mRNA poly(A) tail shortening; protein kinase activity; late endosome to vacuole transport via multivesicular body sorting pathway; ATP binding; nucleus; protein serine/threonine kinase activity

Protein: Serine/threonine-protein kinase PKH2 (PKH2, YOL100W, UniProt Q12236); also called PKB-activating kinase homolog 2